# 2-Methyl-6-phytylquinol
KEGG compound C15882
Also called: 2-Methyl-6-phytyl-1,4-hydroquinone; 2-Methyl-6-phytylbenzene-1,4-diol; 2-Methyl-6-phytyl-1,4-benzoquinol

[Properties]
Formula: C27H46O2
Exact mass: 402.3498
Mol weight: 402.65

[Reactions]
Phytyl diphosphate + Homogentisate <=> 2-Methyl-6-phytylquinol + Diphosphate + CO2 (R07500, EC 2.5.1.115)
2-Methyl-6-phytylquinol + S-Adenosyl-L-methionine <=> 2,3-Dimethyl-5-phytylquinol + S-Adenosyl-L-homocysteine (R07501, EC 2.1.1.295)
2-Methyl-6-phytylquinol <=> delta-Tocopherol (R07503, EC 5.5.1.24)

[Pathways]
Ubiquinone and other terpenoid-quinone biosynthesis (map00130)
Metabolic pathways (map01100)
Biosynthesis of secondary metabolites (map01110)
Biosynthesis of cofactors (map01240)

[Modules]
Tocopherol/tocotorienol biosynthesis, homogentisate + phytyl/geranylgeranyl-PP => tocopherol/tocotorienol (M00112)

[Cross-references]
PubChem: 47205202
KNApSAcK: C00007590
NIKKAJI: J1.989.063E
